Olfr804 (MGI:MGI:3030638)
GO-CAM causal activity model. Organism: Mus musculus.

Annotated activities:
- Or6c6c acts causally upstream of or within G protein-coupled receptor signaling pathway [PMID 14611657]
- Or6c6c acts causally upstream of or within sensory perception of smell [PMID 14611657]
- Or6c6c has olfactory receptor activity [PMID 14611657]
Other statements:
- Or6c6c (located in membrane) [PMID 14611657]